Pathway figure: RTKs and its related downstream signaling pathways and their targeted therapies for hepatocellular carcinoma
Paper: Hepatocellular carcinoma: signaling pathways, targeted therapy, and immunotherapy. Xiaoting Luo, et al. MedComm (2020). 2024 Feb;5(2). PMC10838672, F2
Automatic matches of the figure's words to Homo sapiens gene names (unchecked): EGF, HGF, EGFR, JAK2, PTEN, MTOR

Caption: RTKs and its related downstream signaling pathways and their targeted therapies for hepatocellular carcinoma. The binding of RTKs to their corresponding growth factors can activate their protein kinase function, thereby regulating the downstream signal transduction pathways, expanding signal transduction and activating a series of biochemical reactions in cells. RTKIs are a hot spot in the research and development of antitumor drugs. At present, a variety of RTKIs related to HCC have entered phases I–III clinical trials and clinical use. EGFR, epidermal growth factor receptor; FGFR, fibroblast growth factor receptor; HGF, hepatocyte growth factor;c‐Met, cellular mesenchymal epithelial transition factor; IGFR, insulin‐like growth factor receptor; PDGFR, platelet‐derived growth factor receptor; RTKs, receptor tyrosine kinases; RTKIs, receptor tyrosine kinase inhibitors; PTEN, phosphatase and tensin homolog; PI3K, phosphoinositide 3 kinase
